The main actors intervening in the canonical and noncanonical NFKB activation pathways
NF-κB in T-cell Acute Lymphoblastic Leukemia: Oncogenic Functions in Leukemic and in Microenvironmental Cells. Nuno R. dos Santos, et al. Cancers (Basel). 2010 Dec;2(4):1838-1860. PMC3840450, Figure 1

Schematic representation of the main actors intervening in the canonical and noncanonical NF-κB activation pathways. Stimuli such as TNFα, lipopolysaccharide (LPS), interleukin-1 (IL-1), and major histocompatibility complex (MHC)-coupled antigen activate, through intermediary proteins, an IKK complex including the α and β catalytic subunits and the NEMO regulatory subunit. Activation of this complex entails phosphorylation of IκBα thus promoting its subsequent ubiquitination and proteasomal degradation. The nuclear localization signal present in the p50:RelA heterodimer becomes exposed, allowing its translocation to the nucleus and interaction with DNA target elements. The noncanonical pathway is activated by TNF family members such as BAFF, CD40, and lymphotoxin-α1β2 and stabilizes and activates the NIK kinase through inhibition of intermediary proteins including TRAF2 and TRAF3. The NIK kinase has the ability to activate not only the noncanonical IKKα/IKKα complex but also the canonical IKK complex []. The IKKα complex phosphorylates p100 on C-terminal serines resulting in proteasomal degradation of p100 bound to p50:RelA and p50:RelB dimers or proteasomal processing of p100 bound to p52. This leads to nuclear translocation of p50:RelA, p50:RelB, and p52:RelB heterodimers, and regulation of their target genes.

Candidate Homo sapiens genes, from OCR of the figure and alias matching: CD40, RELA, RELB
